Regulon: BC2903 regulon
Organism: Oceanobacillus iheyensis HTE831
Source: RegPrecise 3
Regulator type: Transcription factor
Size: 6 genes in 2 operons
Method: comparative genomics reconstruction; positions are relative to the first gene's start codon
Biological process: Multidrug resistance; Multidrug efflux
Regulator family: GntR/Others
Regulator locus tag: OB0885, OB0429
Regulog: BC2903 - Bacillales

Regulated operons:
- BC2903-lp_2743-lp_2744. Site: TATAGTTATACACATGAGTATATAACCGTA at -62 (score 5.5). Genes: BC2903 (OB0429): Transcriptional regulator, GntR family; lp_2743 (OB0428): ABC-type multidrug transport system, ATPase component; lp_2744 (OB0427): ABC-type multidrug transport system, permease component.
- BC2903-lp_2743-lp_2744. Site: TATGGTTAGTTACATAAGTAATTAACCAAT at -46 (score 7.3). Genes: BC2903 (OB0885): Transcriptional regulator, GntR family; lp_2743 (OB0886): ABC-type multidrug transport system, ATPase component; lp_2744 (OB0887): ABC-type multidrug transport system, permease component.
